MANBAL: innate immunity interactions
Curated in InnateDB. Organism: Homo sapiens.

MANBAL interacts with ELAVL1 (physical association; MANBAL rna). anti bait coimmunoprecipitation, epithelial cell, cervical cancer cell line, PMID 19322201